# u-plasminogen activator
EC 3.4.21.73
Class: Hydrolases > Acting on peptide bonds (peptidases) > Serine endopeptidases
Also called: urokinase; urinary plasminogen activator; cellular plasminogen activator; urokinase-type plasminogen activator; double-chain urokinase-type plasminogen activator; two-chain urokinase-type plasminogen activator; urokinase plasminogen activator; uPA; u-PA; abbokinase; urinary esterase A

Reaction:
Specific cleavage of Arg!Val bond in plasminogen to form plasmin

Comment:
Formed from the inactive precursor by action of plasmin or plasma kallikrein. Differs in structure from t-plasminogen activator (EC 3.4.21.68), and does not bind to fibrin. In peptidase family S1 (trypsin family). Formerly included in EC 3.4.21.31 and EC 3.4.99.26

Orthologs:
urokinase plasminogen activator (PLAU, K01348): human PLAU

History:
EC 3.4.21.73 created 1972 as EC 3.4.99.26, transferred 1978 as EC 3.4.21.31, part transferred 1992 to EC 3.4.21.73

References:
Lottenberg R et al. Assay of coagulation proteases using peptide chromogenic and fluorogenic substrates. Methods Enzymol 80 Pt C:341-61 (1981) PMID:6210826
Loskutoff DJ and Schleef RR. Plasminogen activators and their inhibitors. Methods Enzymol 163:293-302 (1988) PMID:3148826
Saksela O and Rifkin DB. Cell-associated plasminogen activation: regulation and physiological functions. Annu Rev Cell Biol 4:93-126 (1988) PMID:3143380
Collen D et al. The fibrinolytic system and its disorders. In: Handin RI, Lux SE, Stossel JP (eds). Blood: Principles and Practice of Hematology. 2nd ed. Philadelphia: J.B.Lippincott Company; 1990.
Lijnen HR et al. Plasminogen activation with single-chain urokinase-type plasminogen activator (scu-PA). Studies with active site mutagenized plasminogen (Ser740----Ala) and plasmin-resistant scu-PA (Lys158----Glu). J Biol Chem 265:5232-6 (1990) PMID:1969415
